RHEA:73475: D-arginine(in) + L-ornithine(out) = D-arginine(out) + L-ornithine(in)

Left side:
- D-arginine [D-argininium(1+)] (inside): CHEBI:32689; formula C6H15N4O2, charge 1; SMILES NC(=[NH2+])NCCC[C@@H]([NH3+])C(=O)[O-]
- L-ornithine [L-ornithinium(1+)] (outside): CHEBI:46911; formula C5H13N2O2, charge 1; SMILES [NH3+]CCC[C@H]([NH3+])C(=O)[O-]
Right side:
- D-arginine [D-argininium(1+)] (outside): CHEBI:32689; formula C6H15N4O2, charge 1; SMILES NC(=[NH2+])NCCC[C@@H]([NH3+])C(=O)[O-]
- L-ornithine [L-ornithinium(1+)] (inside): CHEBI:46911; formula C5H13N2O2, charge 1; SMILES [NH3+]CCC[C@H]([NH3+])C(=O)[O-]
Reaction SMILES (left to right): NC(=[NH2+])NCCC[C@@H]([NH3+])C(=O)[O-].[NH3+]CCC[C@H]([NH3+])C(=O)[O-]>>NC(=[NH2+])NCCC[C@@H]([NH3+])C(=O)[O-].[NH3+]CCC[C@H]([NH3+])C(=O)[O-]
Status: approved, transport across a membrane, chemically balanced.

Enzymes curated in Swiss-Prot (1 proteins, 1 organisms):
- Homo sapiens (Human): SLC25A2, Mitochondrial ornithine transporter 2 (Q9BXI2; experimental; PMID:12807890)

Literature: PMID:12807890
